fatty acid β-oxidation IV (unsaturated, even number)

Organism: Mus musculus
Source: MouseCyc (gene list; steps from MetaCyc)

Identifier: PWY-5138
Synonyms: fatty acid β-oxidation IV (unsaturated, even number); unsaturated, even numbered fatty acid β-oxidation
Pathway class: Fatty Acid Degradation
Expected taxonomic range: Viridiplantae

Reaction steps:
1. a 2,3,4-saturated (3R)-3-hydroxyacyl-CoA <=> a 2,3,4-saturated (3S)-3-hydroxyacyl-CoA (EC 5.1.2.3; OHBUTYRYL-COA-EPIM-RXN)
2. a 2,3,4-saturated (3R)-3-hydroxyacyl-CoA => a (2E)-2-enoyl-CoA + H2O (EC 4.2.1.119; RXN-7699)
3. a (2E,4Z)-2,4-dienoyl-CoA + NADPH + H+ => a (3E)-3-enoyl-CoA + NADP+ (EC 1.3.1.124; RXN-7835)
4. a (3E)-3-enoyl-CoA <=> a (2E)-2-enoyl-CoA (EC 5.3.3.8; RXN-7836)
5. a (2E)-2-enoyl-CoA + H2O <=> a 2,3,4-saturated (3S)-3-hydroxyacyl-CoA (EC 4.2.1.17; ENOYL-COA-HYDRAT-RXN)
   follows step 2

Genes (7): Eci2, Eci1, Hadha, Decr1, Decr2, Echs1, Ehhadh
